Organisms with evidence: Escherichia coli str. K-12 substr. MG1655, Mycoplasmoides pneumoniae M129, Synechocystis sp. PCC 6803, Escherichia coli B
Source: MetaCyc

Reactions in order:
1. D-erythrose 4-phosphate + D-xylulose 5-phosphate <=> β-D-fructofuranose 6-phosphate + D-glyceraldehyde 3-phosphate (EC 2.2.1.1)
   enzyme: D-fructose 6-phosphate:D-glyceraldehyde-3-phosphate glycolaldehydetransferase, gene not recorded (protein transketolase)
   enzyme: transketolase [Escherichia coli], encoded by tktA (b2935); cofactors: thiamine diphosphate, Mn2+; inhibited by superoxide (irreversible); located in cytosol
   enzyme: transketolase [Mycoplasma pneumoniae], encoded by tktA (MPN_082); cofactors: thiamine diphosphate
   enzyme: transketolase [Escherichia coli], encoded by tktB (b2465); located in cytosol
   enzyme: D-fructose 6-phosphate:D-glyceraldehyde-3-phosphate glycolaldehydetransferase [Synechocystis sp. PCC 6803], encoded by tktA
2. D-ribulose 5-phosphate <=> D-xylulose 5-phosphate (EC 5.1.3.1)
   enzyme: ribulose-phosphate 3-epimerase [Mycoplasma pneumoniae], encoded by rpe (MPN_251)
   enzyme: ribulose phosphate 3-epimerase, gene not recorded
   enzyme: pentose-5-phosphate 3-epimerase, gene not recorded
   enzyme: ribulose-phosphate 3-epimerase [Escherichia coli], encoded by rpe (b3386); cofactors: Fe2+; located in cytosol
   enzyme: pentose-5-phosphate 3-epimerase [Synechocystis sp. PCC 6803], encoded by rpe
   enzyme: pentose-5-phosphate 3-epimerase [Escherichia coli], encoded by rpe
3. D-ribose 5-phosphate + D-xylulose 5-phosphate <=> D-sedoheptulose 7-phosphate + D-glyceraldehyde 3-phosphate (EC 2.2.1.1)
   enzyme: sedoheptulose-7-phosphate:D-glyceraldehyde-3-phosphate glycoaldehyde transferase, gene not recorded (protein transketolase)
   enzyme: transketolase [Escherichia coli], encoded by tktB (b2465); located in cytosol
   enzyme: transketolase [Escherichia coli], encoded by tktA (b2935); cofactors: thiamine diphosphate, Mn2+, Mg2+; inhibited by aldehydo-D-arabinose 5-phosphate (competitive), 2'-methoxythiamine pyrophosphate; located in cytosol
   enzyme: sedoheptulose-7-phosphate:D-glyceraldehyde-3-phosphate glycoaldehyde transferase [Synechocystis sp. PCC 6803], encoded by tktA
   follows step 1

Genes (3): tktA, tktB, rpe

This is the pathway pentose phosphate pathway (partial)

Identifier: P21-PWY
Synonyms: pentose phosphate pathway, Mycoplasma pneumonia
Pathway class: Pentose Phosphate Pathways
Expected taxonomic range: Tenericutes
